The proposed metabolic pathway for ochratoxin A (OTA) via glucuronidation by rat liver microsomes
In Vitro Glucuronidation of Ochratoxin A by Rat Liver Microsomes . Zheng Han, et al. Toxins (Basel). 2013 Dec;5(12):2671-2685. PMC3873705, F5
